Role of histone exchange in transcription elongation

Organism: Plasmodium falciparum 3D7
Source: Malaria Parasite Metabolic Pathways (MPMP)

Category: Genetic Information Processing > Histones and their modifications

Roles in the map and the genes that fill them:
- H2A: PF3D7_0320900 (H2A.Z); PF3D7_0617800 (histone H2A)
- H2B: PF3D7_0714000 (histone H2B variant); PF3D7_1105100 (histone H2B)
- H3: PF3D7_0610400 (histone H3); PF3D7_1333700 (histone H3-like centromeric protein CSE4)
- H3.3: PF3D7_0617900 (histone H3 variant)
- H4: PF3D7_1105000 (histone H4)
- HIRA: PF3D7_0501800 (chromatin assembly factor 1 subunit a CAF1A)
- Nap1: PF3D7_0919000 (nucleosome assembly protein); PF3D7_1203700 (nucleosome assembly protein)
- Pol II (EC 2.7.7.6): PF3D7_0110400 (DNA-directed RNA polymerase II subunit RPB9, putative); PF3D7_0205500 (DNA-directed RNA polymerase II 16 kDa subunit, putative); PF3D7_0208700 (shs2 domain-containing protein, putative); PF3D7_0215700 (DNA-directed RNA polymerase II subunit RPB2); PF3D7_0318200 (DNA-directed RNA polymerase II subunit RPB1); PF3D7_0708100 (DNA-directed RNA polymerases I, II, and III subunit RPABC5, putative); PF3D7_0923000 (DNA-directed RNA polymerase II subunit RPB3); PF3D7_1213700 (DNA-directed RNA polymerases I, II, and III subunit RPABC3, putative); PF3D7_1304900 (DNA-directed RNA polymerase II subunit RPB11, putative); PF3D7_1364800 (DNA-directed RNA polymerases I, II, and III subunit RPABC1, putative)
- SPT16: PF3D7_0517400 (FACT complex subunit SPT16, putative)
- SSRP1: PF3D7_1220900 (heterochromatin protein 1)
